Generalized schema of possible interactions between AA transporters/transceptors and major nutrient-responsive signaling pathways in animal cells [target of rapamycin complex 1 (TORC1), general control nonrepressed (GCN)2 pathways]
Amino acid transceptors: gate keepers of nutrient exchange and regulators of nutrient signaling. Harinder S. Hundal, et al. Am J Physiol Endocrinol Metab. 2009 Apr;296(4):E603-E613. PMC2670634, F3

Generalized schema of possible interactions between AA transporters/transceptors and major nutrient-responsive signaling pathways in animal cells [target of rapamycin complex 1 (TORC1), general control nonrepressed (GCN)2 pathways]. ATF, activating transcription factor. For clarity, transporter and transceptor functions are shown separately, but it should be stressed that both are incorporated within a true AA transceptor (e.g., Gap1, SNAT2). Transceptors are proposed to exist in both signaling and nonsignaling states: In the diagram, State 1 (AA bound at extracellular surface) is stimulatory, or ON, whereas State 2 (AA bound at intracellular surface) is inhibitory, or OFF, with respect to the TORC1 pathway. This may account for transient activation of the TOR pathway by external methyl-aminoisobutyric acid (Me-AIB) before it accumulates substantially in the cytoplasm. Binding of any AA substrate (for SNAT2 at least) represses the adaptive upregulation of transporter/transceptor expression in response to nutrient deprivation, although whether this requires intracellular or extracellular binding remains a matter of debate. AA transporters may modulate intracellular free AA pools by coupled transport processes at the cell surface, including primary (I), secondary (II), and tertiary (III) active transport (as detailed in ). In discrete, unperfused extracellular spaces (e.g., synaptic clefts), AA transporter actions may also exert significant effects on extracellular AA pools.
